Possible Homo sapiens genes, matched automatically to the figure's text: CXCR1, STAT3, PTEN, CYLD, RELA

Caption: Regulation of cancer stem cells by inflammatory cytokine networks. Binding of IL-6-IL-6R complex to gp130 and IL-8 to CXCR1/2 activates NF-κB pathway via Stat3 and Akt signaling. IL-6 and IL-8 production by NF-κB generates a positive feedback loop which maintains constitutive pathway activation. Inhibition of pathway components by pharmacologic agents is illustrated.
Paper: Regulation of Cancer Stem Cells by Cytokine Networks: Attacking Cancers Inflammatory Roots. Hasan Korkaya, et al. Clin Cancer Res. ;17(19):6125-6129. PMC3312242, F1
Pathway figure: Regulation of cancer stem cells by inflammatory cytokine networks
